Reaction: UDPglucose + 1-Hexanol <-> UDP + Hexyl beta-D-glucoside (SABIO-RK)
MetaNetX Reaction: MNXR144398

Sorghum bicolor: cyanohydrin beta-glucosyltransferase (EC 2.4.1.85), UGT85B1 (Q9SBL1). Source: The in vitro substrate regiospecificity of recombinant UGT85B1, the cyanohydrin glucosyltransferase from Sorghum bicolor (PMID 12946413).
  UDPglucose + 1-Hexanol => Hexyl beta-D-glucoside + UDP; rate law Michaelis-Menten; recombinant; pH 7.5, 30 °C; concentration(UDPglucose) 0.0002 M, Km(1-Hexanol) 0.00066 M, concentration(1-Hexanol) 0.00025 to 0.0075 M, concentration(unknown compound) 0.0021 mg/ml, kcat 0.06 s^-1, kcat/Km(1-Hexanol) 80 M^-1 s^-1